Pathway figure: Bridging HIV-1 Cellular Latency and Clinical Long-Term Non-Progressor
Paper: Bridging HIV-1 Cellular Latency and Clinical Long-Term Non-Progressor: An Interactomic View. Jin Yang, et al. PLoS One. 2013;8(2):e55791. PMC3581534, Figure 7
Possible Homo sapiens genes, matched automatically to the figure's text: RBM28, TNFSF4, NEFH, CLGN, PHF3, APOD, MPZL1, SLC1A6, CDON, CYFIP1, MYCBP, CSF2RB, ARL4C, SLC26A3, PHB2, SLC25A2, TCN2, RGS13, YIPF6, ERBB3, LIPC, CXCL11, UGDH, STAMBPL1, CRAT, APOO, AREG, NPL, KRT14, SDK2, HESX1, MAPRE3, SMARCA2, NPPB

Caption: (A) UGDH and CYFIP1 first-order genes in the network. (B) The co-regulatory genes were inferred by knocking out UGDH and CYFIP1 in the network. (C) UGDH - CYFIP1 module, which include all the positive interference genes. (D) Gene ontology and pathway analysis of UGDH - CYFIP1 module.
